Lymphocyte Polarization During Immune Synapse Assembly: Centrosomal Actin Joins the Game
Lymphocyte Polarization During Immune Synapse Assembly: Centrosomal Actin Joins the Game. Chiara Cassioli, et al. Front Immunol. 2022;13:830835. PMC8873515, F1

Regulation of centrosomal F-actin clearance in lymphocytes. Recent studies carried out on B and T lymphocytes have implicated three discrete pathways in centrosomal F-actin clearance and centrosome polarization during early stages of IS assembly. (1) In B lymphocytes the recruitment of the branched F-actin nucleator Arp2/3 to the IS upon BCR activation leads to a local depletion of centrosome-associated Arp2/3 that results in reduced F-actin polymerization at the centrosome, allowing for centrosome untethering from the nucleus and its repositioning to the B cell IS (). (2) In T lymphocytes protein kinase C-δ (PKCδ) has been identified as a novel regulator of centrosomal F-actin remodeling, beyond its role in cortical actin reorganization at the IS. Following TCR triggering, PKCδ phosphorylates the scaffold protein paxillin, which localizes at the centrosome where it contributes to centrosome translocation to the T cell IS by promoting a local F-actin clearance through an unknown mechanism (). (3) An alternative pathway, based on the proteolytic activity of a centrosome-associated proteasome, controls F-actin clearance from the centrosome to enable its dissociation from the nucleus and polarization to the nascent IS. This pathway is exploited by both B and T lymphocytes with some cell type-dependent features. In B lymphocytes the intracellular distribution of the proteasome is regulated by the proteasome adapter and scaffold protein Ecm29 during B cell IS formation, allowing a sequential recruitment of the proteasome to the centrosome and then to the IS, which is crucial for F-actin reorganization at both locations (, ). In T lymphocytes proteasome-mediated degradation of unknown targets at early stages of IS assembly is dependent on the transport of the 19S regulatory particle (RP) to the centrosome, which is paralleled by an active degradation of K48-linked polyubiquitylated proteins (K48 Ub) (). The contribution extent as well as the sequential implication of these pathways to the process remain to be elucidated.
